# optic atrophy protein 1
KEGG ortholog K17079
Symbol: OPA1
EC: 3.6.5.5

Pathways:
* Mitophagy - animal (map04137)
* Spinocerebellar ataxia (map05017)

Diseases:
* Mitochondrial DNA depletion syndrome (H00469)
* Optic atrophy (H01020)

Functional classification:
* KEGG Orthology (KO) > Brite Hierarchies > Protein families: genetic information processing > Mitochondrial biogenesis
* Enzymes > 3. Hydrolases > 3.6  Acting on acid anhydrides > 3.6.5  Acting on GTP to facilitate cellular and subcellular movement > 3.6.5.5  dynamin GTPase
* Mitochondrial biogenesis > Mitochondrial quality control factors > Mitochondrial dynamics > Fission and Fusion factors

Genes in model organisms:
* Homo sapiens (human): OPA1
* Mus musculus (house mouse): Opa1
* Drosophila melanogaster (fruit fly): Opa1
* Caenorhabditis elegans (nematode): eat-3
* Rattus norvegicus (rat): Opa1
* Danio rerio (zebrafish): opa1

Cross-references:
* TC: 1.N.6.1.2

References:
* Landes T et al. OPA1 (dys)functions. Semin Cell Dev Biol 21:593-8 (2010) doi:10.1016/j.semcdb.2009.12.012
* Ishihara N et al. Regulation of mitochondrial morphology through proteolytic cleavage of OPA1. EMBO J 25:2966-77 (2006) doi:10.1038/sj.emboj.7601184
* Misaka T et al. Primary structure of a dynamin-related mouse mitochondrial GTPase and its distribution in brain, subcellular localization, and effect on mitochondrial morphology. J Biol Chem 277:15834-42 (2002) doi:10.1074/jbc.M109260200
